2,4,6-Trinitrotoluene (anaerobic): biotransformation pathway (enviPath, EAWAG-BBD)

2,4,6-Trinitrotoluene is a yellow, odorless solid that does not occur naturally in the environment. It is commonly known as TNT and is an explosive used in military shells, bombs, and grenades, in industrial uses, and in underwater blasting. TNT production in the United State occurs solely at military arsenals. Accidental release of TNT has contaminated groundwater and soil at numerous munition manufacturing sites. The U.S. EPA has listed TNT as a priority pollutant and has recommended its removal from contaminated sites. TNT is toxic to algae and invertebrates and chronic exposure to TNT by humans causes harmful health effects, including anemia and abnormal liver function, cataract development, and skin irritation. The EPA has determined that TNT is a possible human carcinogen, based on animal studies. This page shows only its anaerobic pathway. The aerobic degradation of trinitrotoluene is documented elsewhere in the EAWAG-BBD. Few enzymes have been isolated which catalyze the reactions in these pathways. Indeed, most of the reactions are catalyzed by "non-specific" NAD(P)H dependent nitroreductases and are uncharacterized. The last reduction steps to produce triaminotoluene occur only under anaerobic conditions and enzymes which can catalyze these reactions have been found in Desufovibrio sp., Clostridium pasteurianum, and Moorella thermoacetica. Many of these nitro group reductions are also catalyzed by purified xenobiotic reductase enzyme ([http://www.ncbi.nlm.nih.gov/pubmed/10515912|Blehert et al., 1999]). A disulfite reductase capable of catalyzing the final reduction to triaminotoluene has only been found in Desulfovibrio sp. There are very few example of TNT mineralization or transformation to a compound in intermediate metabolism by a pure bacterial culture. Generally mineralization is only detected with bacterial consortia. Many of the products of TNT biodegradation are highly reactive and covalently bind to cellular components and any solid supports (such as soil) present in the culture. The latter prevents or prolongs the mineralization process, but also hinders a further spread of TNT contaminants. Several authors have noted the formation of, as yet, unidentified compounds from TNT biodegradation. These have not been included in either the aerobic or anaerobic pathway maps. Prof R. Crawford and co-workers have also identified an adduct formed from methyl glyoxyl and triaminotoluene, however they suggest this product is not a main stream pathway intermediate, but a product produced by a side reaction related to clostridial fermentation. The following